An enzyme

Reaction
- a ceramide + a phosphatidylcholine = a sphingomyelin + a 1,2-diacyl-sn-glycerol

Reactions in KEGG
- N-Acylsphingosine + Phosphatidylcholine <=> Sphingomyelin + 1,2-Diacyl-sn-glycerol (R08969)

Substrates
- ceramide; phosphatidylcholine

Products
- sphingomyelin; 1,2-diacyl-sn-glycerol

Pathways
- Sphingolipid metabolism (map00600)
- Metabolic pathways (map01100)

This enzyme is sphingomyelin synthase.
EC 2.7.8.27
Class: Transferases > Transferring phosphorus-containing groups > Transferases for other substituted phosphate groups
Systematic name: ceramide:phosphatidylcholine cholinephosphotransferase
Also called: SM synthase; SMS1; SMS2

Comment
- The reaction can occur in both directions [3]. This enzyme occupies a central position in sphingolipid and glycerophospholipid metabolism [4]. Up- and down-regulation of its activity has been linked to mitogenic and pro-apoptotic signalling in a variety of mammalian cell types [4]. Unlike EC 2.7.8.3, ceramide cholinephosphotransferase, CDP-choline cannot replace phosphatidylcholine as the donor of the phosphocholine moiety of sphingomyelin [2].

Orthologs
- sphingomyelin synthase / ceramide phosphoethanolamine synthase / phosphatidylethanolamine phospholipase C (SGMS, K04714): human SGMS2, SGMS1

History
- EC 2.7.8.27 created 2006

References
- Ullman MD and Radin NS. The enzymatic formation of sphingomyelin from ceramide and lecithin in mouse liver. J Biol Chem 249:1506-12 (1974) PMID:4817756
- Voelker DR and Kennedy EP. Cellular and enzymic synthesis of sphingomyelin. Biochemistry 21:2753-9 (1982) PMID:7093220
- Huitema K et al. Identification of a family of animal sphingomyelin synthases. EMBO J 23:33-44 (2004) PMID:14685263
- Tafesse FG et al. The multigenic sphingomyelin synthase family. J Biol Chem 281:29421-5 (2006) PMID:16905542
- Yamaoka S et al. Expression cloning of a human cDNA restoring sphingomyelin synthesis and cell growth in sphingomyelin synthase-defective lymphoid cells. J Biol Chem 279:18688-93 (2004) PMID:14976195
